Curated chemical-gene interactions, Comparative Toxicogenomics Database (part 3 of 3)
Organism: Mus musculus

- alpha-methylhistamine inhibits the reaction [Histamine H3 Antagonists inhibits the reaction [the compound results in increased expression of TNF protein]] (PMID 31369746)
- Donepezil inhibits the reaction [the compound results in increased expression of TNF protein] (PMID 31369746)
- Histamine H3 Antagonists inhibits the reaction [the compound results in increased expression of TNF protein] (PMID 31369746)
- the compound inhibits the reaction [Dexamethasone results in increased expression of TNS1 mRNA] (PMID 23946490)
- Folic Acid inhibits the reaction [the compound results in increased expression of TRP53 protein] (PMID 16112698)
- the compound inhibits the reaction [Dexamethasone results in increased expression of TSC22D3 mRNA] (PMID 23946490)
- [the compound co-treated with 6-bromoindirubin-3'-oxime] results in decreased expression of WNT3 mRNA (PMID 27693483)
- 4-(2-(5,6-dihydro-5,5-dimethyl-8-(2-phenylethynyl)naphthalen-2-yl)ethen-1-yl)benzoic acid inhibits the reaction [the compound results in increased expression of WNT3A mRNA] (PMID 27693483)

Effects on cell and tissue processes:
- the compound inhibits the reaction [manganese chloride results in decreased adult locomotory behavior] (PMID 29778792)
- [ABT-737 inhibits the reaction [BCL2L1 protein results in decreased susceptibility to the compound]] which results in increased apoptotic DNA fragmentation, in B-Lymphocytes, Tumor Cells, Cultured (PMID 19060243)
- [ABT-737 inhibits the reaction [BCL2 protein results in decreased susceptibility to the compound]] which results in increased apoptotic DNA fragmentation, in B-Lymphocytes, Tumor Cells, Cultured (PMID 19060243)
- [BCL2L1 protein results in decreased susceptibility to the compound] which results in decreased apoptotic DNA fragmentation, in B-Lymphocytes, Tumor Cells, Cultured (PMID 19060243)
- [BCL2 protein results in decreased susceptibility to the compound] which results in decreased apoptotic DNA fragmentation, in B-Lymphocytes, Tumor Cells, Cultured (PMID 19060243)
- [ABT-737 inhibits the reaction [BCL2L1 protein results in decreased susceptibility to the compound]] which results in increased apoptotic process, in B-Lymphocytes, Tumor Cells, Cultured (PMID 19060243)
- [ABT-737 inhibits the reaction [BCL2 protein results in decreased susceptibility to the compound]] which results in increased apoptotic process, in B-Lymphocytes, Tumor Cells, Cultured (PMID 19060243)
- BCL2L1 protein inhibits the reaction [the compound results in increased apoptotic process], in B-Lymphocytes, Tumor Cells, Cultured (PMID 19060243)
- [BCL2L1 protein results in decreased susceptibility to the compound] which results in decreased apoptotic process, in B-Lymphocytes, Tumor Cells, Cultured (PMID 19060243)
- BCL2L2 protein inhibits the reaction [the compound results in increased apoptotic process], in B-Lymphocytes, Tumor Cells, Cultured (PMID 19060243)
- BCL2 protein inhibits the reaction [the compound results in increased apoptotic process], in B-Lymphocytes, Tumor Cells, Cultured (PMID 19060243)
- [BCL2 protein results in decreased susceptibility to the compound] which results in decreased apoptotic process, in B-Lymphocytes, Tumor Cells, Cultured (PMID 19060243)
- MCL1 protein inhibits the reaction [the compound results in increased apoptotic process], in B-Lymphocytes, Tumor Cells, Cultured (PMID 19060243)
- the compound results in increased apoptotic process, in B-Lymphocytes, Tumor Cells, Cultured (PMID 19060243)
- [the compound co-treated with coenzyme Q10] inhibits the reaction [[Benzene affects ATP metabolic process] which results in decreased abundance of Adenosine Triphosphate], in Blood, Leukocytes, Mononuclear (PMID 35090963)
- the compound inhibits the reaction [Dextroamphetamine results in increased calcium import into the mitochondrion], in Prefrontal Cortex, Mitochondria (PMID 31760073)
- the compound results in decreased cardiac muscle cell differentiation, in Embryonic Stem Cells, Cell Line (PMID 31445079)
- the compound affects cell death, in Embryonic Stem Cells (PMID 22131109)
- the compound results in increased cell death, in Embryo, Mammalian, Fibroblasts, Cell Line (PMID 22131109)
- the compound results in decreased cell growth, in Kidney Cortex, Cell Line, Tumor (PMID 29845424)
- the compound results in decreased cell migration, in Kidney Cortex, Cell Line, Tumor (PMID 29845424)
- Acetylcysteine affects the reaction [[the compound co-treated with Cisplatin co-treated with Pemetrexed] results in decreased cell population proliferation] (PMID 19351772)
- the compound affects cell population proliferation, in Embryonic Stem Cells, Cell Line (PMID 25137620)
- [the compound co-treated with Cisplatin co-treated with Pemetrexed] results in decreased cell population proliferation (PMID 19351772)
- the compound results in increased cellular response to DNA damage stimulus, in Kidney Cortex, Cell Line, Tumor (PMID 29845424)
- the compound results in decreased chemotaxis, in Kidney Cortex, Cell Line, Tumor (PMID 29845424)
- Acetylcysteine inhibits the reaction [[the compound affects cholesterol metabolic process] which results in increased abundance of Cholesterol], in Liver (PMID 33007364)
- allyl sulfide inhibits the reaction [[the compound affects cholesterol metabolic process] which results in increased abundance of Cholesterol], in Liver (PMID 33007364)
- Deferoxamine inhibits the reaction [[the compound affects cholesterol metabolic process] which results in increased abundance of Cholesterol], in Liver (PMID 39147356)
- ferrostatin-1 inhibits the reaction [[the compound affects cholesterol metabolic process] which results in increased abundance of Cholesterol], in Liver (PMID 39147356)
- the compound affects cholesterol metabolic process, in Liver (PMID 33007364, 39147356)
- [the compound affects cholesterol metabolic process] which results in increased abundance of Cholesterol, in Liver (PMID 33007364, 39147356)
- the compound inhibits the reaction [Dexamethasone results in increased circadian regulation of gene expression], in NIH 3T3 Cells (PMID 29229235)
- the compound inhibits the reaction [[Dexamethasone results in increased circadian regulation of gene expression] which affects the expression of BMAL1 mRNA], in NIH 3T3 Cells (PMID 29229235)
- the compound inhibits the reaction [[Dexamethasone results in increased circadian regulation of gene expression] which affects the expression of CRY1 mRNA], in NIH 3T3 Cells (PMID 29229235)
- the compound inhibits the reaction [[Dexamethasone results in increased circadian regulation of gene expression] which affects the expression of CRY2 mRNA], in NIH 3T3 Cells (PMID 29229235)
- the compound inhibits the reaction [[Dexamethasone results in increased circadian regulation of gene expression] which affects the expression of NR1D1 mRNA], in NIH 3T3 Cells (PMID 29229235)
- the compound inhibits the reaction [[Dexamethasone results in increased circadian regulation of gene expression] which affects the expression of PER2 mRNA], in NIH 3T3 Cells (PMID 29229235)
- Deferoxamine inhibits the reaction [[the compound results in increased detection of oxidative stress] which results in decreased abundance of Glutathione], in Liver (PMID 39147356)
- Deferoxamine inhibits the reaction [[the compound results in increased detection of oxidative stress] which results in increased abundance of 4-hydroxy-2-nonenal], in Liver (PMID 39147356)
- Deferoxamine inhibits the reaction [[the compound results in increased detection of oxidative stress] which results in increased abundance of Malondialdehyde], in Liver (PMID 39147356)
- ferrostatin-1 inhibits the reaction [[the compound results in increased detection of oxidative stress] which results in decreased abundance of Glutathione], in Liver (PMID 39147356)
- ferrostatin-1 inhibits the reaction [[the compound results in increased detection of oxidative stress] which results in increased abundance of 4-hydroxy-2-nonenal], in Liver (PMID 39147356)
- ferrostatin-1 inhibits the reaction [[the compound results in increased detection of oxidative stress] which results in increased abundance of Malondialdehyde], in Liver (PMID 39147356)
- [the compound co-treated with coenzyme Q10] inhibits the reaction [[Benzene results in increased detection of oxidative stress] which results in decreased abundance of Glutathione], in Plasma (PMID 35090963)
- [the compound co-treated with coenzyme Q10] inhibits the reaction [[Benzene results in increased detection of oxidative stress] which results in decreased abundance of Glutathione], in Spleen (PMID 35090963)
- [the compound co-treated with coenzyme Q10] inhibits the reaction [[Benzene results in increased detection of oxidative stress] which results in increased abundance of Malondialdehyde], in Plasma (PMID 35090963)
- the compound results in increased detection of oxidative stress, in Liver (PMID 39147356)
- [the compound results in increased detection of oxidative stress] which results in decreased abundance of Glutathione, in Liver (PMID 39147356)
- [the compound results in increased detection of oxidative stress] which results in increased abundance of 4-hydroxy-2-nonenal, in Liver (PMID 39147356)
- [the compound results in increased detection of oxidative stress] which results in increased abundance of Malondialdehyde, in Liver (PMID 39147356)
- [the compound results in increased detection of oxidative stress] which results in increased abundance of Reactive Oxygen Species, in Liver (PMID 39147356)
- the compound results in increased double-strand break repair via homologous recombination, in Embryo, Mammalian, Head (PMID 24913804)
- Acetylcysteine inhibits the reaction [[the compound affects glutathione metabolic process] which results in decreased abundance of Glutathione], in Liver (PMID 33007364)
- Agmatine inhibits the reaction [the compound results in increased glutathione metabolic process], in Liver (PMID 30273971)
- Agmatine inhibits the reaction [[the compound results in increased glutathione metabolic process] which results in decreased abundance of Malondialdehyde], in Liver (PMID 30273971)
- allyl sulfide inhibits the reaction [[the compound affects glutathione metabolic process] which results in decreased abundance of Glutathione], in Liver (PMID 33007364)
- the compound affects glutathione metabolic process, in Liver (PMID 33007364)
- [the compound affects glutathione metabolic process] which results in decreased abundance of Glutathione, in Liver (PMID 33007364)
- the compound results in increased glutathione metabolic process, in Liver (PMID 30273971)
- [the compound results in increased glutathione metabolic process] which results in decreased abundance of Malondialdehyde, in Liver (PMID 30273971)
- the compound inhibits the reaction [Dextroamphetamine results in decreased glutathione peroxidase activity], in Prefrontal Cortex, Mitochondria (PMID 31760073)
- the compound inhibits the reaction [Dextroamphetamine results in decreased glutathione peroxidase activity], in Prefrontal Cortex, Cytosol (PMID 31760073)
- the compound results in decreased grooming behavior, in Brain (PMID 37207798)
- the compound results in decreased histone acetyltransferase activity, in Embryo, Mammalian, Cell Line, Tumor (PMID 27381264)
- the compound results in increased histone H3 acetylation, in Bone Marrow, Cell Line (PMID 25769527)
- the compound results in increased histone H3 acetylation, in Myocytes, Cardiac, Cells, Cultured (PMID 27237783)
- the compound results in increased histone H3 acetylation, in Kidney Cortex, Cell Line, Tumor (PMID 29845424)
- the compound results in increased histone H3 acetylation, in Corpus Striatum (PMID 30897286)
- the compound results in increased histone H3 acetylation, in Cerebral Cortex (PMID 30897286)
- the compound results in increased histone H3 acetylation, in Mesencephalon (PMID 30897286)
- the compound results in decreased histone H3 deacetylation, in Hepatocytes, Cell Line, Tumor (PMID 29229235)
- the compound results in decreased histone H3 deacetylation, in NIH 3T3 Cells (PMID 29229235)
- the compound results in increased histone H4 acetylation, in Bone Marrow, Cell Line (PMID 25769527)
- the compound results in increased histone H4 acetylation, in Kidney Cortex, Cell Line, Tumor (PMID 29845424)
- the compound results in decreased histone H4 deacetylation, in Hepatocytes, Cell Line, Tumor (PMID 29229235)
- the compound results in decreased histone H4 deacetylation, in NIH 3T3 Cells (PMID 29229235)
- Deferoxamine inhibits the reaction [[the compound affects iron ion homeostasis] which results in increased abundance of Iron], in Liver (PMID 39147356)
- ferrostatin-1 inhibits the reaction [[the compound affects iron ion homeostasis] which results in increased abundance of Iron], in Liver (PMID 39147356)
- the compound affects iron ion homeostasis, in Liver (PMID 39147356)
- [the compound affects iron ion homeostasis] which results in increased abundance of Iron, in Liver (PMID 39147356)
- Acetylcysteine inhibits the reaction [[the compound affects lipid catabolic process] which results in increased abundance of 4-hydroxy-2-nonenal], in Liver (PMID 33007364)
- Acetylcysteine inhibits the reaction [[the compound affects lipid catabolic process] which results in increased abundance of Malondialdehyde], in Liver (PMID 33007364)
- allyl sulfide inhibits the reaction [[the compound affects lipid catabolic process] which results in increased abundance of 4-hydroxy-2-nonenal], in Liver (PMID 33007364)
- allyl sulfide inhibits the reaction [[the compound affects lipid catabolic process] which results in increased abundance of Malondialdehyde], in Liver (PMID 33007364)
- the compound affects lipid catabolic process, in Liver (PMID 33007364)
- [the compound affects lipid catabolic process] which results in increased abundance of 4-hydroxy-2-nonenal, in Liver (PMID 33007364)
- [the compound affects lipid catabolic process] which results in increased abundance of Malondialdehyde, in Liver (PMID 33007364)
- the compound inhibits the reaction [[Dextroamphetamine results in increased lipid catabolic process] which results in increased abundance of 4-hydroxy-2-nonenal], in Prefrontal Cortex, Mitochondria (PMID 31760073)
- the compound inhibits the reaction [[Dextroamphetamine results in increased lipid catabolic process] which results in increased abundance of 4-hydroxy-2-nonenal], in Prefrontal Cortex, Cytosol (PMID 31760073)
- Acetylcysteine inhibits the reaction [the compound results in increased lipid droplet formation], in Liver (PMID 33007364)
- Deferoxamine inhibits the reaction [the compound results in increased lipid droplet formation], in Liver (PMID 39147356)
- ferrostatin-1 inhibits the reaction [the compound results in increased lipid droplet formation], in Liver (PMID 39147356)
- the compound results in increased lipid droplet formation, in Liver (PMID 33007364, 39147356)
- Agmatine inhibits the reaction [the compound results in increased lipid oxidation], in Liver (PMID 30273971)
- Agmatine inhibits the reaction [[the compound results in increased lipid oxidation] which results in increased abundance of Malondialdehyde], in Liver (PMID 30273971)
- the compound results in increased lipid oxidation, in Liver (PMID 30273971)
- [the compound results in increased lipid oxidation] which results in increased abundance of Malondialdehyde, in Liver (PMID 30273971)
- the compound inhibits the reaction [Dextroamphetamine results in increased locomotion involved in locomotory behavior] (PMID 31760073)
- the compound inhibits the reaction [decamethrin results in increased monoatomic ion transport], in Nervous System, Cell Line, Tumor (PMID 2167745)
- the compound inhibits the reaction [Dextroamphetamine results in decreased NADH dehydrogenase (ubiquinone) activity], in Prefrontal Cortex, Mitochondria (PMID 31760073)
- the compound results in increased negative regulation of angiogenesis, in Placenta (PMID 37207908)
- Oxygen deficiency promotes the reaction [the compound results in increased negative regulation of cardiac muscle cell differentiation], in Mouse Embryonic Stem Cells, Myocytes, Cardiac, Embryoid Bodies (PMID 34537371)
- the compound results in increased negative regulation of cardiac muscle cell differentiation, in Mouse Embryonic Stem Cells, Myocytes, Cardiac, Embryoid Bodies (PMID 34537371)
- Oxygen deficiency promotes the reaction [the compound results in increased negative regulation of cell population proliferation], in Mouse Embryonic Stem Cells (PMID 34537371)
- the compound results in increased negative regulation of cell population proliferation, in Mouse Embryonic Stem Cells (PMID 34537371)
- the compound affects negative regulation of histone deacetylase activity, in Embryonic Stem Cells, Cell Line (PMID 24896083)
- the compound results in increased negative regulation of histone deacetylase activity, in Embryoid Bodies (PMID 27693483)
- the compound results in increased negative regulation of mitotic cell cycle, in Kidney Cortex, Cell Line, Tumor (PMID 29845424)
- the compound affects negative regulation of neurogenesis, in Embryonic Stem Cells, Cell Line (PMID 24896083)
- the compound results in increased negative regulation of neuron differentiation, in Cerebellum, Neural Stem Cells, Cell Line (PMID 29261810)
- the compound results in increased negative regulation of neuron projection development, in Cerebellum, Neural Stem Cells, Cell Line (PMID 29261810)
- the compound results in increased negative regulation of neuron projection development, in Neural Stem Cells, Embryoid Bodies (PMID 30578912)
- Agmatine inhibits the reaction [the compound results in increased negative regulation of superoxide dismutase activity], in Liver (PMID 30273971)
- the compound results in increased negative regulation of superoxide dismutase activity, in Liver (PMID 30273971)
- the compound affects neuron differentiation, in Embryonic Stem Cells (PMID 22131109)
- the compound affects neuron differentiation, in Embryo, Mammalian, Fibroblasts, Cell Line (PMID 22131109)
- the compound results in increased peptidase activator activity involved in apoptotic process, in Embryo, Mammalian, Head (PMID 24913804)
- the compound results in increased peptidase activator activity involved in apoptotic process, in Embryo, Mammalian, Heart (PMID 24913804)
- the compound results in increased peptidase activator activity involved in apoptotic process, in Embryo, Mammalian, Torso (PMID 24913804)
- alpha-methylhistamine inhibits the reaction [Histamine H3 Antagonists inhibits the reaction [the compound results in increased positive regulation of behavioral fear response]] (PMID 31369746)
- Donepezil inhibits the reaction [the compound results in increased positive regulation of behavioral fear response] (PMID 31369746)
- Histamine H3 Antagonists inhibits the reaction [the compound results in increased positive regulation of behavioral fear response] (PMID 31369746)
- the compound results in increased positive regulation of behavioral fear response (PMID 31369746)
- the compound results in increased positive regulation of cell death, in Neural Stem Cells, Cells, Cultured (PMID 27015953)
- the compound results in increased positive regulation of cell death, in Embryonic Stem Cells, Cells, Cultured (PMID 27015953)
- 4-(2-(5,6-dihydro-5,5-dimethyl-8-(2-phenylethynyl)naphthalen-2-yl)ethen-1-yl)benzoic acid inhibits the reaction [the compound results in decreased positive regulation of convergent extension involved in gastrulation], in Embryoid Bodies (PMID 27693483)
- the compound results in decreased positive regulation of convergent extension involved in gastrulation, in Embryoid Bodies (PMID 27693483)
- the compound inhibits the reaction [Manganese results in decreased positive regulation of locomotion involved in locomotory behavior] (PMID 28610743)
- alpha-methylhistamine inhibits the reaction [Histamine H3 Antagonists inhibits the reaction [the compound results in increased positive regulation of microglial cell activation]], in Cerebellum (PMID 31369746)
- Histamine H3 Antagonists inhibits the reaction [the compound results in increased positive regulation of microglial cell activation], in Cerebellum (PMID 31369746)
- the compound results in increased positive regulation of microglial cell activation, in Cerebellum (PMID 31369746)
- the compound affects positive regulation of muscle cell differentiation, in Embryonic Stem Cells, Cell Line (PMID 24896083)
- the compound affects positive regulation of neuron death, in Brain, Neurons, Cells, Cultured (PMID 24896083)
- the compound affects positive regulation of neuron death, in Embryonic Stem Cells, Cell Line (PMID 24896083)
- Agmatine inhibits the reaction [the compound results in increased positive regulation of nitric oxide biosynthetic process], in Liver (PMID 30273971)
- the compound results in increased positive regulation of nitric oxide biosynthetic process, in Liver (PMID 30273971)
- the compound inhibits the reaction [Kainic Acid results in decreased positive regulation of protein kinase B signaling], in Hippocampus (PMID 25453207)
- the compound results in decreased positive regulation of retinoic acid receptor signaling pathway, in Embryonic Stem Cells, Cell Line (PMID 27693483)
- the compound inhibits the reaction [Dextroamphetamine results in increased protein oxidation], in Prefrontal Cortex, Mitochondria (PMID 31760073)
- the compound inhibits the reaction [Dextroamphetamine results in increased protein oxidation], in Prefrontal Cortex, Cytosol (PMID 31760073)
- the compound inhibits the reaction [[Dextroamphetamine results in increased reactive oxygen species biosynthetic process] which results in increased abundance of Reactive Oxygen Species], in Prefrontal Cortex, Mitochondria (PMID 31760073)
- the compound inhibits the reaction [[Dextroamphetamine results in increased reactive oxygen species biosynthetic process] which results in increased abundance of Reactive Oxygen Species], in Prefrontal Cortex, Cytosol (PMID 31760073)
- the compound results in increased reactive oxygen species biosynthetic process, in Embryo, Mammalian, Cell Line, Tumor (PMID 27381264)
- Reactive Oxygen Species inhibits the reaction [[the compound affects reactive oxygen species metabolic process] which results in increased abundance of Reactive Oxygen Species], in Liver (PMID 33007364)
- the compound affects reactive oxygen species metabolic process, in Liver (PMID 33007364)
- [the compound affects reactive oxygen species metabolic process] which results in increased abundance of Reactive Oxygen Species, in Liver (PMID 33007364)
- [ABT-737 inhibits the reaction [BCL2L1 protein results in decreased susceptibility to the compound]] which results in decreased regulation of mitochondrial membrane potential, in B-Lymphocytes, Tumor Cells, Cultured (PMID 19060243)
- [ABT-737 inhibits the reaction [BCL2 protein results in decreased susceptibility to the compound]] which results in decreased regulation of mitochondrial membrane potential, in B-Lymphocytes, Tumor Cells, Cultured (PMID 19060243)
- BCL2L1 protein inhibits the reaction [the compound results in decreased regulation of mitochondrial membrane potential], in B-Lymphocytes, Tumor Cells, Cultured (PMID 19060243)
- BCL2L2 protein inhibits the reaction [the compound results in decreased regulation of mitochondrial membrane potential], in B-Lymphocytes, Tumor Cells, Cultured (PMID 19060243)
- BCL2 protein inhibits the reaction [the compound results in decreased regulation of mitochondrial membrane potential], in B-Lymphocytes, Tumor Cells, Cultured (PMID 19060243)
- MCL1 protein inhibits the reaction [the compound results in decreased regulation of mitochondrial membrane potential], in B-Lymphocytes, Tumor Cells, Cultured (PMID 19060243)
- the compound inhibits the reaction [Dextroamphetamine affects regulation of mitochondrial membrane potential], in Prefrontal Cortex, Mitochondria (PMID 31760073)
- the compound results in decreased regulation of mitochondrial membrane potential, in B-Lymphocytes, Tumor Cells, Cultured (PMID 19060243)
- the compound affects regulation of stem cell differentiation, in Embryonic Stem Cells (PMID 25247782)
- [the compound co-treated with coenzyme Q10 co-treated with Benzene] affects regulation of T cell proliferation, in Blood, Leukocytes, Mononuclear (PMID 35090963)
- [the compound co-treated with coenzyme Q10 co-treated with Benzene] affects regulation of T cell proliferation, in Spleen, B-Lymphocytes (PMID 35090963)
- [the compound co-treated with coenzyme Q10] inhibits the reaction [Benzene affects regulation of T cell proliferation], in Thymus Gland, T-Lymphocytes (PMID 35090963)
- [Oxygen deficiency results in increased response to xenobiotic stimulus] which results in increased susceptibility to the compound, in Mouse Embryonic Stem Cells, Myocytes, Cardiac, Embryoid Bodies (PMID 34537371)
- [[Oxygen deficiency results in increased response to xenobiotic stimulus] which results in increased susceptibility to the compound] which results in increased expression of HIF1A mRNA, in Mouse Embryonic Stem Cells, Myocytes, Cardiac, Embryoid Bodies (PMID 34537371)
- [[Oxygen deficiency results in increased response to xenobiotic stimulus] which results in increased susceptibility to the compound] which results in increased expression of NES mRNA, in Mouse Embryonic Stem Cells, Myocytes, Cardiac, Embryoid Bodies (PMID 34537371)
- [[Oxygen deficiency results in increased response to xenobiotic stimulus] which results in increased susceptibility to the compound] which results in increased expression of POU5F1 mRNA, in Mouse Embryonic Stem Cells, Myocytes, Cardiac, Embryoid Bodies (PMID 34537371)
- [[Oxygen deficiency results in increased response to xenobiotic stimulus] which results in increased susceptibility to the compound] which results in increased expression of SNAI2 mRNA, in Mouse Embryonic Stem Cells, Myocytes, Cardiac, Embryoid Bodies (PMID 34537371)
- [Oxygen results in increased response to xenobiotic stimulus] which results in increased susceptibility to the compound, in Mouse Embryonic Stem Cells, Myocytes, Cardiac, Embryoid Bodies (PMID 34537371)
- [[Oxygen results in increased response to xenobiotic stimulus] which results in increased susceptibility to the compound] which results in decreased expression of HIF1A mRNA, in Mouse Embryonic Stem Cells, Myocytes, Cardiac, Embryoid Bodies (PMID 34537371)
- [[Oxygen results in increased response to xenobiotic stimulus] which results in increased susceptibility to the compound] which results in increased expression of BMP4 mRNA, in Mouse Embryonic Stem Cells, Myocytes, Cardiac, Embryoid Bodies (PMID 34537371)
- the compound results in decreased social behavior, in Brain (PMID 37207798)
- (+)-JQ1 compound inhibits the reaction [the compound results in decreased stem cell differentiation], in Embryonic Stem Cells (PMID 25393219)
- the compound results in decreased stem cell differentiation, in Embryonic Stem Cells (PMID 25393219)
- the compound results in decreased stem cell differentiation, in Embryo, Mammalian, Cell Line, Embryoid Bodies (PMID 32205227)
- the compound inhibits the reaction [Dextroamphetamine results in decreased succinate dehydrogenase (ubiquinone) activity], in Prefrontal Cortex, Mitochondria (PMID 31760073)
- [the compound co-treated with coenzyme Q10] inhibits the reaction [Benzene results in decreased superoxide dismutase activity], in Plasma (PMID 35090963)
- [the compound co-treated with coenzyme Q10] inhibits the reaction [Benzene results in decreased superoxide dismutase activity], in Spleen (PMID 35090963)
- [the compound co-treated with coenzyme Q10] inhibits the reaction [Benzene results in decreased superoxide dismutase activity], in Thymus Gland (PMID 35090963)
- Acetylcysteine inhibits the reaction [[the compound affects triglyceride metabolic process] which results in increased abundance of Triglycerides], in Liver (PMID 33007364)
- allyl sulfide inhibits the reaction [[the compound affects triglyceride metabolic process] which results in increased abundance of Triglycerides], in Liver (PMID 33007364)
- Deferoxamine inhibits the reaction [[the compound affects triglyceride metabolic process] which results in increased abundance of Triglycerides], in Liver (PMID 39147356)
- ferrostatin-1 inhibits the reaction [[the compound affects triglyceride metabolic process] which results in increased abundance of Triglycerides], in Liver (PMID 39147356)
- the compound affects triglyceride metabolic process, in Liver (PMID 33007364, 39147356)
- [the compound affects triglyceride metabolic process] which results in increased abundance of Triglycerides, in Liver (PMID 33007364, 39147356)

Compound: Valproic Acid (MeSH D014635)
